Organism: Mus musculus
Source: TRRUST v2
Content: regulatory links found by sentence-based text mining and checked by hand

Repressed targets (1):
- Lgals4 (lectin, galactose binding, soluble 4): PMID 11390640

Transcription factor: Phf12 (PHD finger protein 12)
